Organism: Streptomyces avermitilis (strain ATCC 31267 / DSM 46492 / JCM 5070 / NBRC 14893 / NCIMB 12804 / NRRL 8165 / MA-4680)

Sub-pathway: phosphatidylethanolamine from CDP-diacylglycerol
Step 2 of 2: Phosphatidylserine decarboxylase proenzyme, gene psd (SAV_1916), UniProt Q82LU4, EC 4.1.1.65
  a 1,2-diacyl-sn-glycero-3-phospho-L-serine + H(+) = a 1,2-diacyl-sn-glycero-3-phosphoethanolamine + CO2 [RHEA:20828]
  Cofactors: pyruvate
  Location: Cell membrane; Peripheral membrane protein
  Function: Catalyzes the formation of phosphatidylethanolamine (PtdEtn) from phosphatidylserine (PtdSer).
  Evidence for the pathway: by sequence model

Pathway: phosphatidylethanolamine biosynthesis (phospholipid metabolism) in Streptomyces avermitilis (strain ATCC 31267 / DSM 46492 / JCM 5070 / NBRC 14893 / NCIMB 12804 / NRRL 8165 / MA-4680).
